Organism: Homo sapiens

Subunits:
Nuclear factor NF-kappa-B p105 subunit (NFKB1, UniProt P19838). NF-kappa-B is a pleiotropic transcription factor present in almost all cell types and is the endpoint of a series of signal transduction events that are initiated by a vast array of stimuli related to many biological processes such as inflammation, immunity, differentiation, cell growth, tumorigenesis and apoptosis. NF-kappa-B is a homo- or heterodimeric complex formed by the Rel-like domain-containing proteins RELA/p65, RELB, NFKB1/p105, NFKB1/p50, REL and NFKB2/p52 and the heterodimeric p65-p50 complex appears to be most abundant one. The dimers bind at kappa-B sites in the DNA of their target genes and the individual dimers have distinct preferences for different kappa-B sites that they can bind with distinguishable affinity and specificity. Different dimer combinations act as transcriptional activators or repressors, respectively. NF-kappa-B is controlled by various mechanisms of post-translational modification and subcellular compartmentalization as well as by interactions with other cofactors or corepressors. NF-kappa-B complexes are held in the cytoplasm in an inactive state complexed with members of the NF-kappa-B inhibitor (I-kappa-B) family. In a conventional activation pathway, I-kappa-B is phosphorylated by I-kappa-B kinases (IKKs) in response to different activators, subsequently degraded thus liberating the active NF-kappa-B complex which translocates to the nucleus. NF-kappa-B heterodimeric p65-p50 and RelB-p50 complexes are transcriptional activators. The NF-kappa-B p50-p50 homodimer is a transcriptional repressor, but can act as a transcriptional activator when associated with BCL3. NFKB1 appears to have dual functions such as cytoplasmic retention of attached NF-kappa-B proteins by p105 and generation of p50 by a cotranslational processing. The proteasome-mediated process ensures the production of both p50 and p105 and preserves their independent function, although processing of NFKB1/p105 also appears to occur post-translationally. p50 binds to the kappa-B consensus sequence 5'-GGRNNYYCC-3', located in the enhancer region of genes involved in immune response and acute phase reactions. In a complex with MAP3K8, NFKB1/p105 represses MAP3K8-induced MAPK signaling; active MAP3K8 is released by proteasome-dependent degradation of NFKB1/p105.
POU domain, class 2, transcription factor 1 (POU2F1, UniProt P14859). Transcription factor that binds to the octamer motif (5'-ATTTGCAT-3') and activates the promoters of the genes for some small nuclear RNAs (snRNA) and of genes such as those for histone H2B and immunoglobulins. Modulates transcription transactivation by NR3C1, AR and PGR (By similarity). In case of human herpes simplex virus (HSV) infection, POU2F1 forms a multiprotein-DNA complex with the viral transactivator protein VP16 and HCFC1 thereby enabling the transcription of the viral immediate early genes.
POU domain, class 2, transcription factor 2 (POU2F2, UniProt P09086). Transcription factor that specifically binds to the octamer motif (5'-ATTTGCAT-3'). Regulates transcription in a number of tissues in addition to activating immunoglobulin gene expression. Modulates transcription transactivation by NR3C1, AR and PGR. Isoform 5 activates the U2 small nuclear RNA (snRNA) promoter.
Transcription factor p65 (RELA, UniProt Q04206). NF-kappa-B is a pleiotropic transcription factor present in almost all cell types and is the endpoint of a series of signal transduction events that are initiated by a vast array of stimuli related to many biological processes such as inflammation, immunity, differentiation, cell growth, tumorigenesis and apoptosis. NF-kappa-B is a homo- or heterodimeric complex formed by the Rel-like domain-containing proteins RELA/p65, RELB, NFKB1/p105, NFKB1/p50, REL and NFKB2/p52 and the heterodimeric p65-p50 complex appears to be most abundant one. The dimers bind at kappa-B sites in the DNA of their target genes and the individual dimers have distinct preferences for different kappa-B sites that they can bind with distinguishable affinity and specificity. Different dimer combinations act as transcriptional activators or repressors, respectively. NF-kappa-B is controlled by various mechanisms of post-translational modification and subcellular compartmentalization as well as by interactions with other cofactors or corepressors. NF-kappa-B complexes are held in the cytoplasm in an inactive state complexed with members of the NF-kappa-B inhibitor (I-kappa-B) family. In a conventional activation pathway, I-kappa-B is phosphorylated by I-kappa-B kinases (IKKs) in response to different activators, subsequently degraded thus liberating the active NF-kappa-B complex which translocates to the nucleus. NF-kappa-B heterodimeric p65-p50 and p65-c-Rel complexes are transcriptional activators. The NF-kappa-B p65-p65 complex appears to be involved in invasin-mediated activation of IL-8 expression. The inhibitory effect of I-kappa-B upon NF-kappa-B the cytoplasm is exerted primarily through the interaction with p65. p65 shows a weak DNA-binding site which could contribute directly to DNA binding in the NF-kappa-B complex. Associates with chromatin at the NF-kappa-B promoter region via association with DDX1. Essential for cytokine gene expression in T-cells (PubMed:15790681).
Transcriptional repressor protein YY1 (YY1, UniProt P25490). Multifunctional transcription factor that exhibits positive and negative control on a large number of cellular and viral genes by binding to sites overlapping the transcription start site. Binds to the consensus sequence 5'-CCGCCATNTT-3'; some genes have been shown to contain a longer binding motif allowing enhanced binding; the initial CG dinucleotide can be methylated greatly reducing the binding affinity. The effect on transcription regulation is depending upon the context in which it binds and diverse mechanisms of action include direct activation or repression, indirect activation or repression via cofactor recruitment, or activation or repression by disruption of binding sites or conformational DNA changes. Its activity is regulated by transcription factors and cytoplasmic proteins that have been shown to abrogate or completely inhibit YY1-mediated activation or repression. For example, it acts as a repressor in absence of adenovirus E1A protein but as an activator in its presence. Acts synergistically with the SMAD1 and SMAD4 in bone morphogenetic protein (BMP)-mediated cardiac-specific gene expression (PubMed:15329343). Binds to SMAD binding elements (SBEs) (5'-GTCT/AGAC-3') within BMP response element (BMPRE) of cardiac activating regions. May play an important role in development and differentiation. Proposed to recruit the PRC2/EED-EZH2 complex to target genes that are transcriptional repressed. Involved in DNA repair. In vitro, binds to DNA recombination intermediate structures (Holliday junctions).

Enzyme or complex: hs4 enhancer complex (faster migrating complex)